MEGF8 (multiple EGF like domains 8)
Homo sapiens, CollecTRI2

Regulator class: other regulator or complex
Content: signed links from curated resources and from text mining of abstracts (ExTRI2); counts in brackets are statements of an increase or a decrease

Targets with no sign in the literature, given a positive sign by the database's default rules (1):
- BMP4 (bone morphogenetic protein 4): GOA
